Equation: 4-(phosphooxy)-L-threonine + 2-oxoglutarate = (R)-3-hydroxy-2-oxo-4-phosphooxybutanoate + L-glutamate
Participants:
- 4-(phosphooxy)-L-threonine [4-(phosphonatooxy)-L-threonine(2−)]: CHEBI:58452; formula C4H8NO7P, charge -2; SMILES [NH3+][C@H](C(=O)[O-])[C@H](O)COP(=O)([O-])[O-]
- 2-oxoglutarate [2-oxoglutarate(2−)]: CHEBI:16810; formula C5H4O5, charge -2; SMILES O=C([O-])CCC(=O)C(=O)[O-]
- (R)-3-hydroxy-2-oxo-4-phosphooxybutanoate [(R)-3-hydroxy-2-oxo-4-(phosphonatoooxy)butanoate]: CHEBI:58538; formula C4H4O8P, charge -3; SMILES O=C([O-])C(=O)[C@H](O)COP(=O)([O-])[O-]
- L-glutamate [L-glutamate(1−)]: CHEBI:29985; formula C5H8NO4, charge -1; SMILES [NH3+][C@@H](CCC(=O)[O-])C(=O)[O-]
Reaction SMILES (left to right): [NH3+][C@H](C(=O)[O-])[C@H](O)COP(=O)([O-])[O-].O=C([O-])CCC(=O)C(=O)[O-]>>O=C([O-])C(=O)[C@H](O)COP(=O)([O-])[O-].[NH3+][C@@H](CCC(=O)[O-])C(=O)[O-]
Status: approved, chemically balanced.

Enzymes curated in Swiss-Prot (270 proteins, 269 organisms):
- Arabidopsis thaliana (Mouse-ear cress): PSAT1 (Q96255; experimental; PMID:16289358, PMID:9881164); PSAT2 (Q9SHP0)
- Escherichia coli (strain K12): serC (P23721; experimental; PMID:8706854)
- Niallia circulans (Bacillus circulans): serC (Q59196; experimental; PMID:8695645)
- Saccharomyces cerevisiae (strain ATCC 204508 / S288c) (Baker's yeast): SER1 (P33330; experimental; PMID:1326413)
- Spinacia oleracea (Spinach): PSA (P52877; experimental; PMID:9037153)
- Acidithiobacillus ferrooxidans (strain ATCC 23270 / DSM 14882 / CIP 104768 / NCIMB 8455) (Ferrobacillus ferrooxidans (strain ATCC 23270)): serC (B7J6V1; by sequence model)
- Acidithiobacillus ferrooxidans (strain ATCC 53993 / BNL-5-31) (Leptospirillum ferrooxidans (ATCC 53993)): serC (B5EPR5; by sequence model)
- Acinetobacter baumannii (strain AB0057): serC (B7I5D6; by sequence model)
- Acinetobacter baumannii (strain AB307-0294): serC (B7GY87; by sequence model)
- Acinetobacter baumannii (strain ACICU): serC (B2HWW3; by sequence model)
- Acinetobacter baumannii (strain ATCC 17978 / DSM 105126 / CIP 53.77 / LMG 1025 / NCDC KC755 / 5377): serC (A3M7Z0; by sequence model)
- Acinetobacter baylyi (strain ATCC 33305 / BD413 / ADP1): serC (Q6F961; by sequence model)
- Albidiferax ferrireducens (strain ATCC BAA-621 / DSM 15236 / T118) (Rhodoferax ferrireducens): serC (Q21Y51; by sequence model)
- Aliivibrio fischeri (strain ATCC 700601 / ES114) (Vibrio fischeri): serC (Q5E6F2; by sequence model)
- Aliivibrio fischeri (strain MJ11) (Vibrio fischeri): serC (B5FCJ8; by sequence model)
- Alkalihalobacillus alcalophilus (Bacillus alcalophilus): serC (Q9RME2)
- Aromatoleum aromaticum (strain DSM 19018 / LMG 30748 / EbN1) (Azoarcus sp. (strain EbN1)): serC (Q5P7U7; by sequence model)
- Azobacteroides pseudotrichonymphae genomovar. CFP2: serC (B6YQL2; by sequence model)
- Azotobacter vinelandii (strain DJ / ATCC BAA-1303): serC (C1DRQ9; by sequence model)
- Bacillus anthracis (strain A0248): serC (C3P210; by sequence model)
- Bacillus cereus (strain ATCC 10987 / NRS 248): serC (Q734W9; by sequence model)
- Bacillus cereus (strain ATCC 14579 / DSM 31 / CCUG 7414 / JCM 2152 / NBRC 15305 / NCIMB 9373 / NCTC 2599 / NRRL B-3711): serC (Q81BC0; by sequence model)
- Bacillus cereus (strain ZK / E33L): serC (Q638W1; by sequence model)
- Bacillus subtilis (strain 168): serC (P80862)
- Bacillus thuringiensis subsp. konkukian (strain 97-27): serC (Q6HGI0; by sequence model)
- Bacteroides fragilis (strain ATCC 25285 / DSM 2151 / CCUG 4856 / JCM 11019 / LMG 10263 / NCTC 9343 / Onslow / VPI 2553 / EN-2): serC (Q5LDN9; by sequence model)
- Bacteroides fragilis (strain YCH46): serC (Q64UR4; by sequence model)
- Bacteroides thetaiotaomicron (strain ATCC 29148 / DSM 2079 / JCM 5827 / CCUG 10774 / NCTC 10582 / VPI-5482 / E50): serC (Q8A8L4; by sequence model)
- Baumannia cicadellinicola subsp. Homalodisca coagulata: serC (Q1LTL2; by sequence model)
- Blochmanniella floridana: serC (Q7VR40; by sequence model)
- Blochmanniella pennsylvanica (strain BPEN): serC (Q492S5; by sequence model)
- Bordetella avium (strain 197N): serC (Q2L2T1; by sequence model)
- Bordetella bronchiseptica (strain ATCC BAA-588 / NCTC 13252 / RB50) (Alcaligenes bronchisepticus): serC (Q7WGU2; by sequence model)
- Bordetella parapertussis (strain 12822 / ATCC BAA-587 / NCTC 13253): serC (Q7W5Z9; by sequence model)
- Bordetella pertussis (strain Tohama I / ATCC BAA-589 / NCTC 13251): serC (Q7VZG4; by sequence model)
- Bordetella petrii (strain ATCC BAA-461 / DSM 12804 / CCUG 43448 / CIP 107267 / Se-1111R): serC (A9IJI3; by sequence model)
- Buchnera aphidicola subsp. Acyrthosiphon pisum (strain 5A): serC (B8D9A2; by sequence model)
- Buchnera aphidicola subsp. Acyrthosiphon pisum (strain APS) (Acyrthosiphon pisum symbiotic bacterium): serC (P57397; by sequence model)
- Buchnera aphidicola subsp. Acyrthosiphon pisum (strain Tuc7): serC (B8D7K4; by sequence model)
- Buchnera aphidicola subsp. Baizongia pistaciae (strain Bp): serC (P59492; by sequence model)
- Buchnera aphidicola subsp. Cinara cedri (strain Cc): serC (Q057N5; by sequence model)
- Buchnera aphidicola subsp. Schizaphis graminum (strain Sg): serC (P81435; by sequence model)
- Burkholderia ambifaria (strain ATCC BAA-244 / DSM 16087 / CCUG 44356 / LMG 19182 / AMMD) (Burkholderia cepacia (strain AMMD)): serC (Q0BH96; by sequence model)
- Burkholderia ambifaria (strain MC40-6): serC (B1YV30; by sequence model)
- Burkholderia cenocepacia (strain ATCC BAA-245 / DSM 16553 / LMG 16656 / NCTC 13227 / J2315 / CF5610) (Burkholderia cepacia (strain J2315)): serC (B4EB45; by sequence model)
- Burkholderia cenocepacia (strain HI2424): serC (A0K5L8; by sequence model)
- Burkholderia lata (strain ATCC 17760 / DSM 23089 / LMG 22485 / NCIMB 9086 / R18194 / 383): serC (Q39IG4; by sequence model)
- Burkholderia multivorans (strain ATCC 17616 / 249): serC (A9ADV9; by sequence model)
- Burkholderia orbicola (strain AU 1054): serC (Q1BY31; by sequence model)
- Burkholderia orbicola (strain MC0-3): serC (B1JXR6; by sequence model)
- Burkholderia vietnamiensis (strain G4 / LMG 22486) (Burkholderia cepacia (strain R1808)): serC (A4JCH1; by sequence model)
- Caenorhabditis elegans: F26H9.5 (P91856)
- Campylobacter jejuni (strain RM1221): serC (Q5HWE5; by sequence model)
- Campylobacter jejuni subsp. doylei (strain ATCC BAA-1458 / RM4099 / 269.97): serC (A7H543; by sequence model)
- Campylobacter jejuni subsp. jejuni serotype O:2 (strain ATCC 700819 / NCTC 11168): serC (Q9PIH3; by sequence model)
- Campylobacter jejuni subsp. jejuni serotype O:23/36 (strain 81-176): serC (A1VY45; by sequence model)
- Campylobacter jejuni subsp. jejuni serotype O:6 (strain 81116 / NCTC 11828): serC (A8FKB5; by sequence model)
- Campylobacter lari (strain RM2100 / D67 / ATCC BAA-1060): serC (B9KDM7; by sequence model)
- Chromobacterium violaceum (strain ATCC 12472 / DSM 30191 / JCM 1249 / CCUG 213 / NBRC 12614 / NCIMB 9131 / NCTC 9757 / MK): serC (Q7NVP1; by sequence model)
- Citrobacter koseri (strain ATCC BAA-895 / CDC 4225-83 / SGSC4696): serC (A8AIH6; by sequence model)
- Corynebacterium glutamicum (strain R): serC (A4QCG9; by sequence model)
- Coxiella burnetii (strain CbuG_Q212) (Coxiella burnetii (strain Q212)): serC (B6J1E0; by sequence model)
- Coxiella burnetii (strain CbuK_Q154) (Coxiella burnetii (strain Q154)): serC (B6J893; by sequence model)
- Coxiella burnetii (strain Dugway 5J108-111): serC (A9KCT6; by sequence model)
- Coxiella burnetii (strain RSA 331 / Henzerling II): serC (A9NC17; by sequence model)
- Coxiella burnetii (strain RSA 493 / Nine Mile phase I): serC (Q83E12; by sequence model)
- Cronobacter sakazakii (strain ATCC BAA-894) (Enterobacter sakazakii): serC (A7MES8; by sequence model)
- Delftia acidovorans (strain DSM 14801 / SPH-1): serC (A9BM04; by sequence model)
- Desulfatibacillum aliphaticivorans: serC (B8FLC3; by sequence model)
- Desulfosudis oleivorans (strain DSM 6200 / JCM 39069 / Hxd3) (Desulfococcus oleovorans): serC (A9A0A5; by sequence model)
- Desulfotalea psychrophila (strain LSv54 / DSM 12343): serC (Q6ALW3; by sequence model)
- Dichelobacter nodosus (strain VCS1703A): serC (A5EV80; by sequence model)
- Dictyostelium discoideum (Social amoeba): serC (Q55CQ6)
- Drosophila melanogaster (Fruit fly): Psat (Q9VAN0)
- Ectopseudomonas mendocina (strain ymp) (Pseudomonas mendocina): serC (A4XTE7; by sequence model)
- Edwardsiella ictaluri (strain 93-146): serC (Q9X4H1)
- Enterobacter sp. (strain 638): serC (A4W8S7; by sequence model)
- Erwinia tasmaniensis (strain DSM 17950 / CFBP 7177 / CIP 109463 / NCPPB 4357 / Et1/99): serC (B2VC80; by sequence model)
- Escherichia coli (strain 55989 / EAEC): serC (B7LD99; by sequence model)
- Escherichia coli (strain ATCC 8739 / DSM 1576 / NBRC 3972 / NCIMB 8545 / WDCM 00012 / Crooks): serC (B1IW24; by sequence model)
- Escherichia coli (strain K12 / DH10B): serC (B1X847; by sequence model)
- Escherichia coli (strain K12 / MC4100 / BW2952): serC (C4ZQ33; by sequence model)
- Escherichia coli (strain SE11): serC (B6I8X9; by sequence model)
- Escherichia coli (strain SMS-3-5 / SECEC): serC (B1LJV7; by sequence model)
- Escherichia coli (strain UTI89 / UPEC): serC (Q1RDV1; by sequence model)
- Escherichia coli O127:H6 (strain E2348/69 / EPEC): serC (B7UMZ3; by sequence model)
- Escherichia coli O139:H28 (strain E24377A / ETEC): serC (A7ZJZ6; by sequence model)
- Escherichia coli O157:H7: serC (Q8XEA7; by sequence model)
- Escherichia coli O157:H7 (strain EC4115 / EHEC): serC (B5YT41; by sequence model)
- Escherichia coli O17:K52:H18 (strain UMN026 / ExPEC): serC (B7NAQ6; by sequence model)
- Escherichia coli O1:K1 / APEC: serC (A1A9I4; by sequence model)
- Escherichia coli O45:K1 (strain S88 / ExPEC): serC (B7MHL6; by sequence model)
- Escherichia coli O6:H1 (strain CFT073 / ATCC 700928 / UPEC): serC (Q8FJB7; by sequence model)
- Escherichia coli O6:K15:H31 (strain 536 / UPEC): serC (Q0TJE6; by sequence model)
- Escherichia coli O7:K1 (strain IAI39 / ExPEC): serC (B7NM68; by sequence model)
- Escherichia coli O8 (strain IAI1): serC (B7M835; by sequence model)
- Escherichia coli O81 (strain ED1a): serC (B7MS22; by sequence model)
- Escherichia coli O9:H4 (strain HS): serC (A7ZYL0; by sequence model)
- Escherichia fergusonii (strain ATCC 35469 / DSM 13698 / CCUG 18766 / IAM 14443 / JCM 21226 / LMG 7866 / NBRC 102419 / NCTC 12128 / CDC 0568-73): serC (B7LN70; by sequence model)
- Exiguobacterium sp. (strain ATCC BAA-1283 / AT1b): serC (C4L432; by sequence model)
- Flavobacterium johnsoniae (strain ATCC 17061 / DSM 2064 / JCM 8514 / BCRC 14874 / CCUG 350202 / NBRC 14942 / NCIMB 11054 / UW101) (Cytophaga johnsonae): serC (A5FH28; by sequence model)
- Flavobacterium psychrophilum (strain ATCC 49511 / DSM 21280 / CIP 103535 / JIP02/86): serC (A6GXC2; by sequence model)
- Geobacillus kaustophilus (strain HTA426): serC (Q5L296; by sequence model)
- Haemophilus ducreyi (strain 35000HP / ATCC 700724): serC (Q7VLP0; by sequence model)
- Haemophilus influenzae (strain ATCC 51907 / DSM 11121 / KW20 / Rd): serC (P44336; by sequence model)
- Hahella chejuensis (strain KCTC 2396): serC (Q2SCF2; by sequence model)
- Halalkalibacterium halodurans (strain ATCC BAA-125 / DSM 18197 / FERM 7344 / JCM 9153 / C-125) (Bacillus halodurans): serC (Q9KDM4; by sequence model)
- Hamiltonella defensa subsp. Acyrthosiphon pisum (strain 5AT): serC (C4K3B1; by sequence model)
- Herminiimonas arsenicoxydans: serC (A4G865; by sequence model)
- Herpetosiphon aurantiacus (strain ATCC 23779 / DSM 785 / 114-95): serC (A9B6Q3; by sequence model)
- Histophilus somni (strain 129Pt) (Haemophilus somnus): serC (Q0I322; by sequence model)
- Idiomarina loihiensis (strain ATCC BAA-735 / DSM 15497 / L2-TR): serC (Q5QZ48; by sequence model)
- Janthinobacterium sp. (strain Marseille) (Minibacterium massiliensis): serC (A6T1G7; by sequence model)
- Klebsiella pneumoniae subsp. pneumoniae (strain ATCC 700721 / MGH 78578): serC (A6T700; by sequence model)
- Klebsiella variicola (strain 342) (Klebsiella pneumoniae): serC (B5XY88; by sequence model)
- Lactiplantibacillus plantarum (strain ATCC BAA-793 / NCIMB 8826 / WCFS1) (Lactobacillus plantarum): serC (Q88ZU5; by sequence model)
- Lactobacillus helveticus (strain DPC 4571): serC (A8YW78; by sequence model)
- Lactococcus lactis subsp. cremoris (strain MG1363): serC (A2RIS2; by sequence model)
- Lactococcus lactis subsp. cremoris (strain SK11): serC (Q031D5; by sequence model)
- Lactococcus lactis subsp. lactis (strain IL1403) (Streptococcus lactis): serC (Q9CHW5; by sequence model)
- Laribacter hongkongensis (strain HLHK9): serC (C1D8N3; by sequence model)
- Legionella pneumophila (strain Corby): serC (A5IBR0; by sequence model)
- Legionella pneumophila (strain Lens): serC (Q5WWT0; by sequence model)
- Legionella pneumophila (strain Paris): serC (Q5X5E7; by sequence model)
- Legionella pneumophila subsp. pneumophila (strain Philadelphia 1 / ATCC 33152 / DSM 7513): serC (Q5ZVM2; by sequence model)
- Leptospira biflexa serovar Patoc (strain Patoc 1 / ATCC 23582 / Paris): serC (B0SKW4; by sequence model)
- Leptospira biflexa serovar Patoc (strain Patoc 1 / Ames): serC (B0SCE2; by sequence model)
- Leptospira interrogans serogroup Icterohaemorrhagiae serovar Lai (strain 56601): serC (Q8F930; by sequence model)
- Leptospira interrogans serogroup Icterohaemorrhagiae serovar copenhageni (strain Fiocruz L1-130): serC (Q72VI2; by sequence model)
- Leuconostoc mesenteroides subsp. mesenteroides (strain ATCC 8293 / DSM 20343 / BCRC 11652 / CCM 1803 / JCM 6124 / NCDO 523 / NBRC 100496 / NCIMB 8023 / NCTC 12954 / NRRL B-1118 / 37Y): serC (Q03W65; by sequence model)
- Limosilactobacillus fermentum (strain NBRC 3956 / LMG 18251) (Lactobacillus fermentum): serC (B2GBS2; by sequence model)
- Listeria innocua serovar 6a (strain ATCC BAA-680 / CLIP 11262): serC (Q926T3; by sequence model)
- Listeria monocytogenes serotype 4b (strain F2365): serC (Q71VT6; by sequence model)
- Listeria monocytogenes serovar 1/2a (strain ATCC BAA-679 / EGD-e): serC (Q8Y3L0; by sequence model)
- Lysinibacillus sphaericus (strain C3-41): serC (B1HSU6; by sequence model)
- Mannheimia succiniciproducens (strain KCTC 0769BP / MBEL55E): serC (Q65S80; by sequence model)
- Marinomonas sp. (strain MWYL1): serC (A6VZ92; by sequence model)
- Methanosarcina acetivorans (strain ATCC 35395 / DSM 2834 / JCM 12185 / C2A): serC (Q8TNI1; by sequence model)
- Methanosarcina barkeri (strain Fusaro / DSM 804): serC (P52878)
- Methanosarcina mazei (strain ATCC BAA-159 / DSM 3647 / Goe1 / Go1 / JCM 11833 / OCM 88) (Methanosarcina frisia): serC (Q8PT12; by sequence model)
- Mycobacterium avium (strain 104): serC (A0QBI3; by sequence model)
- Mycobacterium bovis (strain ATCC BAA-935 / AF2122/97): serC (P63515; by sequence model)
- Mycobacterium leprae (strain TN): serC (O33062; by sequence model)
- Mycobacterium sp. (strain JLS): serC (A3Q635; by sequence model)
- Mycobacterium sp. (strain KMS): serC (A1ULN4; by sequence model)
- Mycobacterium sp. (strain MCS): serC (Q1B3G6; by sequence model)
- Mycobacterium tuberculosis (strain ATCC 25618 / H37Rv): serC (P9WQ73)
- Mycobacterium tuberculosis (strain CDC 1551 / Oshkosh): serC (P9WQ72)
- Mycolicibacterium paratuberculosis (strain ATCC BAA-968 / K-10) (Mycobacterium paratuberculosis): serC (Q742L2; by sequence model)
- Mycolicibacterium vanbaalenii (strain DSM 7251 / JCM 13017 / BCRC 16820 / KCTC 9966 / NRRL B-24157 / PYR-1) (Mycobacterium vanbaalenii): serC (A1TF55; by sequence model)
- Myxococcus xanthus (strain DK1622): serC (Q1D2L9; by sequence model)
- Neisseria gonorrhoeae (strain ATCC 700825 / FA 1090): serC (Q5F7A0; by sequence model)
- Neisseria meningitidis serogroup A / serotype 4A (strain DSM 15465 / Z2491): serC (O34370; by sequence model)
- Neisseria meningitidis serogroup B (strain ATCC BAA-335 / MC58): serC (P57007; by sequence model)
- Neisseria meningitidis serogroup C / serotype 2a (strain ATCC 700532 / DSM 15464 / FAM18): serC (A1KV48; by sequence model)
- Nitrosomonas europaea (strain ATCC 19718 / CIP 103999 / KCTC 2705 / NBRC 14298): serC (Q820S0; by sequence model)
- Nocardioides sp. (strain ATCC BAA-499 / JS614): serC (A1SEM0; by sequence model)
- Parabacteroides distasonis (strain ATCC 8503 / DSM 20701 / CIP 104284 / JCM 5825 / NCTC 11152): serC (A6L9B7; by sequence model)
- Paraburkholderia phymatum (strain DSM 17167 / CIP 108236 / LMG 21445 / STM815) (Burkholderia phymatum): serC (B2JF00; by sequence model)
- Paraburkholderia phytofirmans (strain DSM 17436 / LMG 22146 / PsJN) (Burkholderia phytofirmans): serC (B2T637; by sequence model)
- Paracidovorax citrulli (strain AAC00-1) (Acidovorax citrulli): serC (A1TSA3; by sequence model)
- Pasteurella multocida (strain Pm70): serC (P57881; by sequence model)
- Pectobacterium atrosepticum (strain SCRI 1043 / ATCC BAA-672) (Erwinia carotovora subsp. atroseptica): serC (Q6D400; by sequence model)
- Pectobacterium carotovorum subsp. carotovorum (strain PC1): serC (C6DF64; by sequence model)
- Phocaeicola vulgatus (strain ATCC 8482 / DSM 1447 / JCM 5826 / CCUG 4940 / NBRC 14291 / NCTC 11154) (Bacteroides vulgatus): serC (A6L5A6; by sequence model)
- Photobacterium profundum (strain SS9): serC (Q6LPD9; by sequence model)
- Photorhabdus laumondii subsp. laumondii (strain DSM 15139 / CIP 105565 / TT01) (Photorhabdus luminescens subsp. laumondii): serC (Q7N6D6; by sequence model)
- Polaromonas naphthalenivorans (strain CJ2): serC (A1VR16; by sequence model)
- Polaromonas sp. (strain JS666 / ATCC BAA-500): serC (Q12CL3; by sequence model)
- Porphyromonas gingivalis (strain ATCC 33277 / DSM 20709 / CIP 103683 / JCM 12257 / NCTC 11834 / 2561): serC (B2RID6; by sequence model)
- Porphyromonas gingivalis (strain ATCC BAA-308 / W83): serC (Q7MV30; by sequence model)
- Proteus mirabilis (strain HI4320): serC (B4ET24; by sequence model)
- Pseudoalteromonas translucida (strain TAC 125): serC (Q3ILA3; by sequence model)
- Pseudomonas aeruginosa (strain ATCC 15692 / DSM 22644 / CIP 104116 / JCM 14847 / LMG 12228 / 1C / PRS 101 / PAO1): serC (Q9HZ66; by sequence model)
- Pseudomonas aeruginosa (strain LESB58): serC (B7V9J9; by sequence model)
- Pseudomonas aeruginosa (strain UCBPP-PA14): serC (Q02PX3; by sequence model)
- Pseudomonas entomophila (strain DSM 28517 / CCUG 61470 / CECT 7985 / L48): serC (Q1IDA2; by sequence model)
- Pseudomonas fluorescens (strain SBW25): serC (C3K6J5; by sequence model)
- Pseudomonas paraeruginosa (strain DSM 24068 / PA7) (Pseudomonas aeruginosa (strain PA7)): serC (A6V2Q8; by sequence model)
- Pseudomonas putida (strain ATCC 47054 / DSM 6125 / CFBP 8728 / NCIMB 11950 / KT2440): serC (Q88M07; by sequence model)
- Pseudomonas syringae pv. syringae (strain B728a): serC (Q4ZQ94; by sequence model)
- Pseudomonas syringae pv. tomato (strain ATCC BAA-871 / DC3000): serC (Q885T5; by sequence model)
- Ralstonia nicotianae (strain ATCC BAA-1114 / GMI1000) (Ralstonia solanacearum): serC (Q8Y0Z0; by sequence model)
- Ralstonia pickettii (strain 12J): serC (B2U882; by sequence model)
- Rhodococcus jostii (strain RHA1): serC (Q0S6R3; by sequence model)
- Rhodococcus opacus (strain B4): serC (C1ATN6; by sequence model)
- Rhodopirellula baltica (strain DSM 10527 / NCIMB 13988 / SH1): serC (Q7UQL3; by sequence model)
- Ruthia magnifica subsp. Calyptogena magnifica: serC (A1AWS0; by sequence model)
- Salmonella agona (strain SL483): serC (B5F159; by sequence model)
- Salmonella arizonae (strain ATCC BAA-731 / CDC346-86 / RSK2980): serC (A9MHX6; by sequence model)
- Salmonella choleraesuis (strain SC-B67): serC (Q57R24; by sequence model)
- Salmonella dublin (strain CT_02021853): serC (B5FQ49; by sequence model)
- Salmonella enteritidis PT4 (strain P125109): serC (B5QYQ7; by sequence model)
- Salmonella gallinarum: serC (P62676; by sequence model)
- Salmonella gallinarum (strain 287/91 / NCTC 13346): serC (B5R8J4; by sequence model)
- Salmonella heidelberg (strain SL476): serC (B4TD37; by sequence model)
- Salmonella newport (strain SL254): serC (B4T141; by sequence model)
- Salmonella paratyphi B (strain ATCC BAA-1250 / SPB7): serC (A9N7V7; by sequence model)
- Salmonella paratyphi C (strain RKS4594): serC (C0PXU3; by sequence model)
- Salmonella schwarzengrund (strain CVM19633): serC (B4TRT8; by sequence model)
- Salmonella typhi: serC (P62677; by sequence model)
- Salmonella typhimurium (strain LT2 / SGSC1412 / ATCC 700720): serC (P55900; by sequence model)
- Schizosaccharomyces pombe (strain 972 / ATCC 24843) (Fission yeast): SPAC1F12.07 (Q10349)
- Serratia proteamaculans (strain 568): serC (A8GCH0; by sequence model)
- Shewanella amazonensis (strain ATCC BAA-1098 / SB2B): serC (A1S6D1; by sequence model)
- Shewanella baltica (strain OS155 / ATCC BAA-1091): serC (A3D4A1; by sequence model)
- Shewanella baltica (strain OS185): serC (A6WNN5; by sequence model)
- Shewanella baltica (strain OS195): serC (A9L2Y2; by sequence model)
- Shewanella baltica (strain OS223): serC (B8EA90; by sequence model)
- Shewanella denitrificans (strain OS217 / ATCC BAA-1090 / DSM 15013): serC (Q12MU6; by sequence model)
- Shewanella frigidimarina (strain NCIMB 400): serC (Q081U0; by sequence model)
- Shewanella halifaxensis (strain HAW-EB4): serC (B0TT41; by sequence model)
- Shewanella oneidensis (strain ATCC 700550 / JCM 31522 / CIP 106686 / LMG 19005 / NCIMB 14063 / MR-1): serC (Q8EEH2; by sequence model)
- Shewanella pealeana (strain ATCC 700345 / ANG-SQ1): serC (A8H4A2; by sequence model)
- Shewanella piezotolerans (strain WP3 / JCM 13877): serC (B8CMG9; by sequence model)
- Shewanella putrefaciens (strain CN-32 / ATCC BAA-453): serC (A4Y757; by sequence model)
- Shewanella sediminis (strain HAW-EB3): serC (A8FVN8; by sequence model)
- Shewanella sp. (strain ANA-3): serC (A0KWN5; by sequence model)
- Shewanella sp. (strain MR-4): serC (Q0HIX3; by sequence model)
- Shewanella sp. (strain MR-7): serC (Q0HV09; by sequence model)
- Shewanella sp. (strain W3-18-1): serC (A1RJD3; by sequence model)
- Shewanella woodyi (strain ATCC 51908 / MS32): serC (B1KF45; by sequence model)
- Shigella boydii serotype 18 (strain CDC 3083-94 / BS512): serC (B2TUH4; by sequence model)
- Shigella boydii serotype 4 (strain Sb227): serC (Q31YU4; by sequence model)
- Shigella dysenteriae serotype 1 (strain Sd197): serC (Q32E24; by sequence model)
- Shigella flexneri: serC (Q83LP3; by sequence model)
- Shigella sonnei (strain Ss046): serC (Q3Z3L5; by sequence model)
- Shouchella clausii (strain KSM-K16) (Alkalihalobacillus clausii): serC (Q5WHT9; by sequence model)
- Sodalis glossinidius (strain morsitans): serC (Q2NUB0; by sequence model)
- Stenotrophomonas maltophilia (strain K279a): serC (B2FKF0; by sequence model)
- Stenotrophomonas maltophilia (strain R551-3): serC (B4SP45; by sequence model)
- Streptococcus agalactiae serotype III (strain NEM316): serC (Q8E3Y3; by sequence model)
- Streptococcus mutans serotype c (strain ATCC 700610 / UA159): serC (Q8DSV3; by sequence model)
- Streptococcus sanguinis (strain SK36): serC (A3CPJ2; by sequence model)
- Streptococcus suis (strain 05ZYH33): serC (A4VU42; by sequence model)
- Streptococcus suis (strain 98HAH33): serC (A4W0D4; by sequence model)
- Streptococcus thermophilus (strain ATCC BAA-250 / LMG 18311): serC (Q5M3A4; by sequence model)
- Streptococcus thermophilus (strain ATCC BAA-491 / LMD-9): serC (Q03JH6; by sequence model)
- Streptococcus thermophilus (strain CNRZ 1066): serC (Q5LYP0; by sequence model)
- Streptococcus uberis (strain ATCC BAA-854 / 0140J): serC (B9DTW4; by sequence model)
- Stutzerimonas stutzeri (Pseudomonas stutzeri): serC (Q9RI02; by sequence model)
- Syntrophobacter fumaroxidans (strain DSM 10017 / MPOB): serC (A0LK14; by sequence model)
- Thiobacillus denitrificans (strain ATCC 25259 / T1): serC (Q3SK88; by sequence model)
- Vesicomyosocius okutanii subsp. Calyptogena okutanii (strain HA): serC (A5CWI0; by sequence model)
- Vibrio cholerae serotype O1 (strain ATCC 39315 / El Tor Inaba N16961): serC (Q9KSU7; by sequence model)
- Vibrio parahaemolyticus serotype O3:K6 (strain RIMD 2210633): serC (Q87QA3; by sequence model)
- Vibrio vulnificus (strain CMCP6): serC (Q8D900; by sequence model)
- Vibrio vulnificus (strain YJ016): serC (Q7MLH6; by sequence model)
- Wigglesworthia glossinidia brevipalpis: serC (Q8D268; by sequence model)
- Xanthomonas campestris pv. campestris (strain 8004): serC (Q4UTC9; by sequence model)
- Xanthomonas campestris pv. campestris (strain ATCC 33913 / DSM 3586 / NCPPB 528 / LMG 568 / P 25): serC (Q8PA97; by sequence model)
- Xanthomonas campestris pv. campestris (strain B100): serC (B0RUW3; by sequence model)
- Xanthomonas citri pv. citri (strain 306): serC (Q8PLY7; by sequence model)
- Xanthomonas euvesicatoria pv. vesicatoria (strain 85-10) (Xanthomonas campestris pv. vesicatoria): serC (Q3BUZ3; by sequence model)
- Xanthomonas oryzae pv. oryzae (strain KACC10331 / KXO85): serC (Q5H079; by sequence model)
- Xanthomonas oryzae pv. oryzae (strain MAFF 311018): serC (Q2P354; by sequence model)
- Xanthomonas oryzae pv. oryzae (strain PXO99A): serC (B2SJJ1; by sequence model)
- Xenorhabdus nematophila (strain ATCC 19061 / DSM 3370 / CCUG 14189 / LMG 1036 / NCIMB 9965 / AN6): serC (Q8RLW0; by sequence model)
- Xylella fastidiosa (strain 9a5c): serC (Q9PB19; by sequence model)
- Xylella fastidiosa (strain Temecula1 / ATCC 700964): serC (Q87BU0; by sequence model)
- Yersinia enterocolitica serotype O:8 / biotype 1B (strain NCTC 13174 / 8081): serC (P19689; by sequence model)
- Yersinia pestis: serC (Q8ZGB4; by sequence model)
- Yersinia pestis (strain Pestoides F): serC (A4TN19; by sequence model)
- Yersinia pestis bv. Antiqua (strain Angola): serC (A9R7I1; by sequence model)
- Yersinia pestis bv. Antiqua (strain Antiqua): serC (Q1CA74; by sequence model)
- Yersinia pseudotuberculosis serotype I (strain IP32953): serC (Q66CI9; by sequence model)
- Yersinia pseudotuberculosis serotype IB (strain PB1/+): serC (B2KA22; by sequence model)
- Yersinia pseudotuberculosis serotype O:1b (strain IP 31758): serC (A7FJX0; by sequence model)
- Yersinia pseudotuberculosis serotype O:3 (strain YPIII): serC (B1JRE0; by sequence model)

Literature: PMID:8550422, PMID:14086727, PMID:8706854, PMID:6022873, PMID:8595869

Enzyme classification: EC 2.6.1.52, phosphoserine transaminase
Cross-references: EcoCyc PSERTRANSAMPYR-RXN; MetaCyc PSERTRANSAMPYR-RXN; KEGG R05085
Rhea entry RHEA:16573.
